Ozone (part 46 of 46)
Homo sapiens, Comparative Toxicogenomics Database, MeSH D010126

- [[Ozone results in increased oxidation of dimethylselenide] which results in increased ncRNA transcription] which results in increased expression of KCNG1 mRNA, in Lung, Epithelial Cells, Cell Line (PMID 33656867)
- [[Ozone results in increased oxidation of dimethylselenide] which results in increased ncRNA transcription] which results in increased expression of KCNS2 mRNA, in Lung, Epithelial Cells, Cell Line (PMID 33656867)
- [[Ozone results in increased oxidation of dimethylselenide] which results in increased ncRNA transcription] which results in increased expression of KCTD11 mRNA, in Lung, Epithelial Cells, Cell Line (PMID 33656867)
- [[Ozone results in increased oxidation of dimethylselenide] which results in increased ncRNA transcription] which results in increased expression of KIAA1614 mRNA, in Lung, Epithelial Cells, Cell Line (PMID 33656867)
- [[Ozone results in increased oxidation of dimethylselenide] which results in increased ncRNA transcription] which results in increased expression of KLF11 mRNA, in Lung, Epithelial Cells, Cell Line (PMID 33656867)
- [[Ozone results in increased oxidation of dimethylselenide] which results in increased ncRNA transcription] which results in increased expression of KLHL25 mRNA, in Lung, Epithelial Cells, Cell Line (PMID 33656867)
- [[Ozone results in increased oxidation of dimethylselenide] which results in increased ncRNA transcription] which results in increased expression of KSR1 mRNA, in Lung, Epithelial Cells, Cell Line (PMID 33656867)
- [[Ozone results in increased oxidation of dimethylselenide] which results in increased ncRNA transcription] which results in increased expression of LBX2 mRNA, in Lung, Epithelial Cells, Cell Line (PMID 33656867)
- [[Ozone results in increased oxidation of dimethylselenide] which results in increased ncRNA transcription] which results in increased expression of LGALS9 mRNA, in Lung, Epithelial Cells, Cell Line (PMID 33656867)
- [[Ozone results in increased oxidation of dimethylselenide] which results in increased ncRNA transcription] which results in increased expression of LRRN2 mRNA, in Lung, Epithelial Cells, Cell Line (PMID 33656867)
- [[Ozone results in increased oxidation of dimethylselenide] which results in increased ncRNA transcription] which results in increased expression of LY6D mRNA, in Lung, Epithelial Cells, Cell Line (PMID 33656867)
- [[Ozone results in increased oxidation of dimethylselenide] which results in increased ncRNA transcription] which results in increased expression of LYNX1 mRNA, in Lung, Epithelial Cells, Cell Line (PMID 33656867)
- [[Ozone results in increased oxidation of dimethylselenide] which results in increased ncRNA transcription] which results in increased expression of MAPKBP1 mRNA, in Lung, Epithelial Cells, Cell Line (PMID 33656867)
- [[Ozone results in increased oxidation of dimethylselenide] which results in increased ncRNA transcription] which results in increased expression of MARVELD3 mRNA, in Lung, Epithelial Cells, Cell Line (PMID 33656867)
- [[Ozone results in increased oxidation of dimethylselenide] which results in increased ncRNA transcription] which results in increased expression of MAST1 mRNA, in Lung, Epithelial Cells, Cell Line (PMID 33656867)
- [[Ozone results in increased oxidation of dimethylselenide] which results in increased ncRNA transcription] which results in increased expression of MDM2 mRNA, in Lung, Epithelial Cells, Cell Line (PMID 33656867)
- [[Ozone results in increased oxidation of dimethylselenide] which results in increased ncRNA transcription] which results in increased expression of METRNL mRNA, in Lung, Epithelial Cells, Cell Line (PMID 33656867)
- [[Ozone results in increased oxidation of dimethylselenide] which results in increased ncRNA transcription] which results in increased expression of MICALL1 mRNA, in Lung, Epithelial Cells, Cell Line (PMID 33656867)
- [[Ozone results in increased oxidation of dimethylselenide] which results in increased ncRNA transcription] which results in increased expression of MICALL2 mRNA, in Lung, Epithelial Cells, Cell Line (PMID 33656867)
- [[Ozone results in increased oxidation of dimethylselenide] which results in increased ncRNA transcription] which results in increased expression of NCR3LG1 mRNA, in Lung, Epithelial Cells, Cell Line (PMID 33656867)
- [[Ozone results in increased oxidation of dimethylselenide] which results in increased ncRNA transcription] which results in increased expression of NECTIN4 mRNA, in Lung, Epithelial Cells, Cell Line (PMID 33656867)
- [[Ozone results in increased oxidation of dimethylselenide] which results in increased ncRNA transcription] which results in increased expression of NEURL1B mRNA, in Lung, Epithelial Cells, Cell Line (PMID 33656867)
- [[Ozone results in increased oxidation of dimethylselenide] which results in increased ncRNA transcription] which results in increased expression of NFAT5 mRNA, in Lung, Epithelial Cells, Cell Line (PMID 33656867)
- [[Ozone results in increased oxidation of dimethylselenide] which results in increased ncRNA transcription] which results in increased expression of NKD2 mRNA, in Lung, Epithelial Cells, Cell Line (PMID 33656867)
- [[Ozone results in increased oxidation of dimethylselenide] which results in increased ncRNA transcription] which results in increased expression of NTF4 mRNA, in Lung, Epithelial Cells, Cell Line (PMID 33656867)
- [[Ozone results in increased oxidation of dimethylselenide] which results in increased ncRNA transcription] which results in increased expression of NTN1 mRNA, in Lung, Epithelial Cells, Cell Line (PMID 33656867)
- [[Ozone results in increased oxidation of dimethylselenide] which results in increased ncRNA transcription] which results in increased expression of NUDT14 mRNA, in Lung, Epithelial Cells, Cell Line (PMID 33656867)
- [[Ozone results in increased oxidation of dimethylselenide] which results in increased ncRNA transcription] which results in increased expression of OVOL1 mRNA, in Lung, Epithelial Cells, Cell Line (PMID 33656867)
- [[Ozone results in increased oxidation of dimethylselenide] which results in increased ncRNA transcription] which results in increased expression of PDE2A mRNA, in Lung, Epithelial Cells, Cell Line (PMID 33656867)
- [[Ozone results in increased oxidation of dimethylselenide] which results in increased ncRNA transcription] which results in increased expression of PDE4C mRNA, in Lung, Epithelial Cells, Cell Line (PMID 33656867)
- [[Ozone results in increased oxidation of dimethylselenide] which results in increased ncRNA transcription] which results in increased expression of PER2 mRNA, in Lung, Epithelial Cells, Cell Line (PMID 33656867)
- [[Ozone results in increased oxidation of dimethylselenide] which results in increased ncRNA transcription] which results in increased expression of PGAM2 mRNA, in Lung, Epithelial Cells, Cell Line (PMID 33656867)
- [[Ozone results in increased oxidation of dimethylselenide] which results in increased ncRNA transcription] which results in increased expression of PHLDA3 mRNA, in Lung, Epithelial Cells, Cell Line (PMID 33656867)
- [[Ozone results in increased oxidation of dimethylselenide] which results in increased ncRNA transcription] which results in increased expression of PNPLA2 mRNA, in Lung, Epithelial Cells, Cell Line (PMID 33656867)
- [[Ozone results in increased oxidation of dimethylselenide] which results in increased ncRNA transcription] which results in increased expression of POU2F2 mRNA, in Lung, Epithelial Cells, Cell Line (PMID 33656867)
- [[Ozone results in increased oxidation of dimethylselenide] which results in increased ncRNA transcription] which results in increased expression of PROZ mRNA, in Lung, Epithelial Cells, Cell Line (PMID 33656867)
- [[Ozone results in increased oxidation of dimethylselenide] which results in increased ncRNA transcription] which results in increased expression of PTP4A1 mRNA, in Lung, Epithelial Cells, Cell Line (PMID 33656867)
- [[Ozone results in increased oxidation of dimethylselenide] which results in increased ncRNA transcription] which results in increased expression of PTPRE mRNA, in Lung, Epithelial Cells, Cell Line (PMID 33656867)
- [[Ozone results in increased oxidation of dimethylselenide] which results in increased ncRNA transcription] which results in increased expression of RAP2B mRNA, in Lung, Epithelial Cells, Cell Line (PMID 33656867)
- [[Ozone results in increased oxidation of dimethylselenide] which results in increased ncRNA transcription] which results in increased expression of RASGRF1 mRNA, in Lung, Epithelial Cells, Cell Line (PMID 33656867)
- [[Ozone results in increased oxidation of dimethylselenide] which results in increased ncRNA transcription] which results in increased expression of RASL10A mRNA, in Lung, Epithelial Cells, Cell Line (PMID 33656867)
- [[Ozone results in increased oxidation of dimethylselenide] which results in increased ncRNA transcription] which results in increased expression of REV3L mRNA, in Lung, Epithelial Cells, Cell Line (PMID 33656867)
- [[Ozone results in increased oxidation of dimethylselenide] which results in increased ncRNA transcription] which results in increased expression of RIBC2 mRNA, in Lung, Epithelial Cells, Cell Line (PMID 33656867)
- [[Ozone results in increased oxidation of dimethylselenide] which results in increased ncRNA transcription] which results in increased expression of RNF112 mRNA, in Lung, Epithelial Cells, Cell Line (PMID 33656867)
- [[Ozone results in increased oxidation of dimethylselenide] which results in increased ncRNA transcription] which results in increased expression of SERPINB5 mRNA, in Lung, Epithelial Cells, Cell Line (PMID 33656867)
- [[Ozone results in increased oxidation of dimethylselenide] which results in increased ncRNA transcription] which results in increased expression of SESN1 mRNA, in Lung, Epithelial Cells, Cell Line (PMID 33656867)
- [[Ozone results in increased oxidation of dimethylselenide] which results in increased ncRNA transcription] which results in increased expression of SHE mRNA, in Lung, Epithelial Cells, Cell Line (PMID 33656867)
- [[Ozone results in increased oxidation of dimethylselenide] which results in increased ncRNA transcription] which results in increased expression of SHF mRNA, in Lung, Epithelial Cells, Cell Line (PMID 33656867)
- [[Ozone results in increased oxidation of dimethylselenide] which results in increased ncRNA transcription] which results in increased expression of SIGLEC10 mRNA, in Lung, Epithelial Cells, Cell Line (PMID 33656867)
- [[Ozone results in increased oxidation of dimethylselenide] which results in increased ncRNA transcription] which results in increased expression of SLC25A45 mRNA, in Lung, Epithelial Cells, Cell Line (PMID 33656867)
- [[Ozone results in increased oxidation of dimethylselenide] which results in increased ncRNA transcription] which results in increased expression of SLC6A4 mRNA, in Lung, Epithelial Cells, Cell Line (PMID 33656867)
- [[Ozone results in increased oxidation of dimethylselenide] which results in increased ncRNA transcription] which results in increased expression of STX6 mRNA, in Lung, Epithelial Cells, Cell Line (PMID 33656867)
- [[Ozone results in increased oxidation of dimethylselenide] which results in increased ncRNA transcription] which results in increased expression of SULF2 mRNA, in Lung, Epithelial Cells, Cell Line (PMID 33656867)
- [[Ozone results in increased oxidation of dimethylselenide] which results in increased ncRNA transcription] which results in increased expression of SYNM mRNA, in Lung, Epithelial Cells, Cell Line (PMID 33656867)
- [[Ozone results in increased oxidation of dimethylselenide] which results in increased ncRNA transcription] which results in increased expression of TANGO2 mRNA, in Lung, Epithelial Cells, Cell Line (PMID 33656867)
- [[Ozone results in increased oxidation of dimethylselenide] which results in increased ncRNA transcription] which results in increased expression of TBX2 mRNA, in Lung, Epithelial Cells, Cell Line (PMID 33656867)
- [[Ozone results in increased oxidation of dimethylselenide] which results in increased ncRNA transcription] which results in increased expression of TCEA3 mRNA, in Lung, Epithelial Cells, Cell Line (PMID 33656867)
- [[Ozone results in increased oxidation of dimethylselenide] which results in increased ncRNA transcription] which results in increased expression of TEX9 mRNA, in Lung, Epithelial Cells, Cell Line (PMID 33656867)
- [[Ozone results in increased oxidation of dimethylselenide] which results in increased ncRNA transcription] which results in increased expression of TIGD3 mRNA, in Lung, Epithelial Cells, Cell Line (PMID 33656867)
- [[Ozone results in increased oxidation of dimethylselenide] which results in increased ncRNA transcription] which results in increased expression of TMEM190 mRNA, in Lung, Epithelial Cells, Cell Line (PMID 33656867)
- [[Ozone results in increased oxidation of dimethylselenide] which results in increased ncRNA transcription] which results in increased expression of TMEM198 mRNA, in Lung, Epithelial Cells, Cell Line (PMID 33656867)
- [[Ozone results in increased oxidation of dimethylselenide] which results in increased ncRNA transcription] which results in increased expression of TNFRSF10B mRNA, in Lung, Epithelial Cells, Cell Line (PMID 33656867)
- [[Ozone results in increased oxidation of dimethylselenide] which results in increased ncRNA transcription] which results in increased expression of TNFRSF10C mRNA, in Lung, Epithelial Cells, Cell Line (PMID 33656867)
- [[Ozone results in increased oxidation of dimethylselenide] which results in increased ncRNA transcription] which results in increased expression of TPPP mRNA, in Lung, Epithelial Cells, Cell Line (PMID 33656867)
- [[Ozone results in increased oxidation of dimethylselenide] which results in increased ncRNA transcription] which results in increased expression of TRAF4 mRNA, in Lung, Epithelial Cells, Cell Line (PMID 33656867)
- [[Ozone results in increased oxidation of dimethylselenide] which results in increased ncRNA transcription] which results in increased expression of TRIM8 mRNA, in Lung, Epithelial Cells, Cell Line (PMID 33656867)
- [[Ozone results in increased oxidation of dimethylselenide] which results in increased ncRNA transcription] which results in increased expression of TYMSOS mRNA, in Lung, Epithelial Cells, Cell Line (PMID 33656867)
- [[Ozone results in increased oxidation of dimethylselenide] which results in increased ncRNA transcription] which results in increased expression of USP49 mRNA, in Lung, Epithelial Cells, Cell Line (PMID 33656867)
- [[Ozone results in increased oxidation of dimethylselenide] which results in increased ncRNA transcription] which results in increased expression of WNT11 mRNA, in Lung, Epithelial Cells, Cell Line (PMID 33656867)
- [[Ozone results in increased oxidation of dimethylselenide] which results in increased ncRNA transcription] which results in increased expression of XKR6 mRNA, in Lung, Epithelial Cells, Cell Line (PMID 33656867)
- [[Ozone results in increased oxidation of dimethylselenide] which results in increased ncRNA transcription] which results in increased expression of ZBTB46 mRNA, in Lung, Epithelial Cells, Cell Line (PMID 33656867)
- [[Ozone results in increased oxidation of dimethylselenide] which results in increased ncRNA transcription] which results in increased expression of ZFP90 mRNA, in Lung, Epithelial Cells, Cell Line (PMID 33656867)
- [[Ozone results in increased oxidation of dimethylselenide] which results in increased ncRNA transcription] which results in increased expression of ZKSCAN2 mRNA, in Lung, Epithelial Cells, Cell Line (PMID 33656867)
- [[Ozone results in increased oxidation of dimethylselenide] which results in increased ncRNA transcription] which results in increased expression of ZNF436 mRNA, in Lung, Epithelial Cells, Cell Line (PMID 33656867)
- [[Ozone results in increased oxidation of dimethylselenide] which results in increased ncRNA transcription] which results in increased expression of ZNF473 mRNA, in Lung, Epithelial Cells, Cell Line (PMID 33656867)
- [[Ozone results in increased oxidation of dimethylselenide] which results in increased ncRNA transcription] which results in increased expression of ZNF598 mRNA, in Lung, Epithelial Cells, Cell Line (PMID 33656867)
- [[Ozone results in increased oxidation of dimethylselenide] which results in increased ncRNA transcription] which results in increased expression of ZNF623 mRNA, in Lung, Epithelial Cells, Cell Line (PMID 33656867)
- [[Ozone results in increased oxidation of dimethylselenide] which results in increased ncRNA transcription] which results in increased expression of ZNF699 mRNA, in Lung, Epithelial Cells, Cell Line (PMID 33656867)
- [[Ozone results in increased oxidation of dimethylselenide] which results in increased ncRNA transcription] which results in increased expression of ZNF75A mRNA, in Lung, Epithelial Cells, Cell Line (PMID 33656867)
- [[Ozone results in increased oxidation of dimethylselenide] which results in increased ncRNA transcription] which results in increased expression of ZNF816 mRNA, in Lung, Epithelial Cells, Cell Line (PMID 33656867)
- [[Ozone results in increased oxidation of dimethylselenide] which results in increased ncRNA transcription] which results in increased expression of ZNF862 mRNA, in Lung, Epithelial Cells, Cell Line (PMID 33656867)
- Cannabidiol promotes the reaction [[Oxygen co-treated with Ozone] results in increased necrotic cell death], in Pancreatic Ducts, Cell Line, Tumor (PMID 32992648)
- [Oxygen co-treated with Ozone] results in increased necrotic cell death, in Pancreatic Ducts, Cell Line, Tumor (PMID 32992648)
- Ozone results in increased negative regulation of cell migration, in MDA-MB-231 Cells (PMID 35936665)
- [Dust co-treated with Ozone] results in increased negative regulation of lymphoid progenitor cell differentiation, in Blood, Endothelial Progenitor Cells, Leukocytes (PMID 29767793)
- Ozone results in increased neutrophil extravasation, in Sputum (PMID 20085630)
- [Vehicle Emissions co-treated with Ozone] affects neutrophil homeostasis, in Neutrophils (PMID 27058360)
- Ozone affects ornithine metabolic process, in Plasma (PMID 33993003)
- [[Air Pollutants results in increased abundance of Ozone] which affects phosphatidylcholine metabolic process] which affects the abundance of Phosphatidylcholines, in Serum (PMID 35091019)
- Ozone results in increased positive regulation of amino acid metabolic process, in Bronchi, Pulmonary Alveoli (PMID 29471466)
- Ozone results in increased positive regulation of apoptotic process, in MDA-MB-231 Cells (PMID 35936665)
- Ozone results in increased positive regulation of cellular response to oxidative stress, in Bronchi, Pulmonary Alveoli (PMID 29471466)
- Ozone results in increased positive regulation of ERK1 and ERK2 cascade, in Bronchi, Epithelial Cells, Cells, Cultured (PMID 29925859)
- SCH772984 inhibits the reaction [Ozone results in increased positive regulation of ERK1 and ERK2 cascade], in Bronchi, Epithelial Cells, Cells, Cultured (PMID 29925859)
- Ozone results in increased positive regulation of glycolytic process, in Bronchi, Pulmonary Alveoli (PMID 29471466)
- [Air Pollutants results in increased abundance of Ozone] which results in increased positive regulation of heart rate, in Heart (PMID 31349208)
- SFTPA1 gene SNP affects the susceptibility to [[Air Pollutants results in increased abundance of Ozone] which results in increased positive regulation of inflammatory response], in Lung (PMID 37386634)
- Ozone results in increased positive regulation of p38MAPK cascade, in Bronchi, Epithelial Cells, Cells, Cultured (PMID 29925859)
- ralimetinib inhibits the reaction [Ozone results in increased positive regulation of p38MAPK cascade], in Bronchi, Epithelial Cells, Cells, Cultured (PMID 29925859)
- Ozone results in increased positive regulation of proteolysis, in Bronchi, Pulmonary Alveoli (PMID 29471466)
- [Dust co-treated with Ozone] results in increased positive regulation of reactive oxygen species biosynthetic process, in Granulocytes (PMID 29767793)
- [Dust co-treated with Ozone] results in increased positive regulation of reactive oxygen species biosynthetic process, in Monocytes (PMID 29767793)
- [Cholesterol co-treated with Ozone] results in increased protein lipidation, in Bronchi, Epithelial Cells, Cell Line (PMID 27703007)
- [Air Pollutants results in increased abundance of Ozone] which results in increased reactive oxygen species biosynthetic process, in Bronchi, Epithelial Cells, Cell Line (PMID 21621609)
- [Ascorbic Acid co-treated with alpha-Tocopherol co-treated with ferulic acid] inhibits the reaction [[Ozone co-treated with Oxygen] results in decreased reactive oxygen species biosynthetic process], in Keratinocytes (PMID 26270818)
- ITGB4 inhibits the reaction [[Air Pollutants results in increased abundance of Ozone] which results in increased reactive oxygen species biosynthetic process], in Bronchi, Epithelial Cells, Cell Line (PMID 20510671)
- [Ozone co-treated with Oxygen] results in increased reactive oxygen species biosynthetic process, in Keratinocytes (PMID 26270818)
- DNMT1 gene polymorphism affects the reaction [[Air Pollutants results in increased abundance of Ozone] which affects regulation of blood pressure], in Cardiovascular System (PMID 27219456)
- DNMT3B gene polymorphism affects the reaction [[Air Pollutants results in increased abundance of Ozone] which affects regulation of blood pressure], in Cardiovascular System (PMID 27219456)
- [Air Pollutants results in increased abundance of Ozone] which affects regulation of DNA methylation, in Spermatozoa (PMID 38559770)
- [Air Pollutants results in increased abundance of Ozone] which affects regulation of gene expression, in Blood Cells (PMID 35091019)
- [Air Pollutants results in increased abundance of [Particulate Matter co-treated with Ozone]] which affects regulation of gene expression, in Blood Cells (PMID 35091019)
- [Air Pollutants results in increased abundance of Ozone] which affects regulation of heart rate, in Heart, Autonomic Nervous System (PMID 28129768)
- Ozone affects regulation of inflammatory response, in Respiratory System (PMID 18560490)
- Ozone affects regulation of membrane lipid metabolic process, in Bronchi, Pulmonary Alveoli (PMID 29471466)
- Ascorbic Acid deficiency affects the reaction [[GSTM1 gene SNP results in increased susceptibility to Ozone] which affects respiratory system process], in Lung (PMID 23379631)
- [GSTM1 gene SNP results in increased susceptibility to Ozone] which affects respiratory system process, in Lung (PMID 23379631)
- Ozone results in decreased respiratory system process, in Lung (PMID 24862973)
- Ozone results in increased response to lipopolysaccharide, in Macrophages, Alveolar (PMID 27325435)
- [Ozone co-treated with Oxygen] results in increased response to oxidative stress, in Keratinocytes (PMID 26270818)
- [Acrolein co-treated with methacrylaldehyde co-treated with alpha-pinene co-treated with Ozone] results in increased RNA modification, in Lung, Cell Line (PMID 32699268)
- [[Acrolein co-treated with methacrylaldehyde co-treated with alpha-pinene co-treated with Ozone] results in increased RNA modification] which results in increased abundance of 8-hydroxyguanosine, in Lung, Cell Line (PMID 32699268)
- [Air Pollutants results in increased abundance of [Acrolein co-treated with methacrylaldehyde co-treated with alpha-pinene co-treated with Ozone]] which results in increased RNA modification, in Lung, Cell Line (PMID 32699268)
- [[Air Pollutants results in increased abundance of [Acrolein co-treated with methacrylaldehyde co-treated with alpha-pinene co-treated with Ozone]] which results in increased RNA modification] which results in increased abundance of 8-hydroxyguanosine, in Lung, Cell Line (PMID 32699268)
- [Volatile Organic Compounds co-treated with Ozone] results in increased RNA modification, in Lung, Cell Line (PMID 32699268)
- [[Volatile Organic Compounds co-treated with Ozone] results in increased RNA modification] which results in increased abundance of 8-hydroxyguanosine, in Lung, Cell Line (PMID 32699268)
- Ozone results in increased rRNA transcription, in Neural Stem Cells, Cell Line, Tumor (PMID 28652203)
- [[Air Pollutants results in increased abundance of Ozone] which affects serine family amino acid metabolic process] which affects the abundance of Cysteine, in Serum (PMID 35091019)
- Ozone affects taurine metabolic process, in Plasma (PMID 33993003)
- [Air Pollutants results in increased abundance of Ozone] which affects T cell homeostasis, in Th1 Cells, Th2 Cells, Th17 Cells (PMID 33603036)
- Ozone results in increased tissue regeneration, in Lung (PMID 29471466)
- Ozone results in increased viral entry into host cell, in Nose, Epithelial Cells, Cells, Cultured (PMID 22496898)
- epigallocatechin gallate inhibits the reaction [Ozone results in increased viral life cycle], in Nose, Epithelial Cells, Cells, Cultured (PMID 22496898)
- glutathione glycylethyl ester inhibits the reaction [Ozone results in increased viral life cycle], in Nose, Epithelial Cells, Cells, Cultured (PMID 22496898)
- Ozone results in increased viral life cycle, in Nose, Epithelial Cells, Cells, Cultured (PMID 22496898)
